Reaction: N(4)-(alpha-D-Man-(1->3)-[alpha-D-Man-(1->3)-[alpha-D-Man-(1->6)]-alpha-D-Man-(1->6)]-beta-D-Man-(1->4)-beta-D-GlcNAc-(1->4)-beta-D-GlcNAc)-L-Asn residue + 4 beta-D-mannose = an N(4)-[alpha-D-Man-(1->2)-alpha-D-Man-(1->2)-alpha-D-Man-(1->3)-[alpha-D-Man-(1->2)-alpha-D-Man-(1->3)-[alpha-D-Man-(1->2)-alpha-D-Man-(1->6)]-alpha-D-Man-(1->6)]-beta-D-Man-(1->4)-beta-D-GlcNAc-(1->4)-beta-D-GlcNAc]-L-Asn residue + 4 H2O
Mass and charge balanced.

The same reaction in each source database:
- MetaCyc: Man9GlcNAc2-[protein]  (isomer 9A1,2,3B1,2,3) + 4 H2O => Man5(GlcNAc)2-[protein] (isomer 5A1,2) + 4 beta-D-mannopyranose
- ModelSEED: 4 H2O + Man9GlcNAc2-proteins = 4 beta-D-Mannose + Mannosyl5-N-Glycans

Names: mannosyl-oligosaccharide 1,2-alpha-mannosidase
EC numbers: 3.2.1.113 (mannosyl-oligosaccharide 1,2-alpha-mannosidase)
Source identifiers: MetaCyc RXN-18911, ModelSEED rxn43017
MetaNetX MNXR184915
